Capecitabine Metabolism Pathway
Source: PathBank, through Pathway Commons. Organism: Homo sapiens.
Genes (4): CDA, CES1, SLC28A1, TYMP
Small molecules (7): 5-deoxy-alpha-D-ribose 1-phosphate; 5-fluorouracil; Lapidosin; capecitabine; doxifluridine; phosphate(3-); sodium(1+)
The pairs below are inferred automatically from reactions and complexes. Any citations are for those, not for the pair itself.

Network:
- SLC28A1 catalyses a step that precedes the step catalysed by TYMP.
- phosphate(3-) is consumed under control of TYMP.
- capecitabine is consumed under control of CDA; CES1 [PMID 15687373].
- doxifluridine is consumed under control of TYMP [PMID 21804305].
- Each of phosphate(3-), doxifluridine is used to produce 5-deoxy-alpha-D-ribose 1-phosphate, 5-fluorouracil.
- capecitabine is used to produce Lapidosin, doxifluridine.
- Each of CDA, CES1 controls production of Lapidosin, doxifluridine.
- TYMP controls production of 5-deoxy-alpha-D-ribose 1-phosphate, 5-fluorouracil.
- phosphate(3-) reacts with doxifluridine.
- SLC28A1 controls transport of the chemical sodium(1+) [PMID 9124315]; doxifluridine.